One subsystem of iE2348C_1286, a genome-scale metabolic model of Escherichia coli O127:H6 str. E2348/69: 5 reactions and 8 genes.

1. Glutaminase, EC 6.3.5.2, 4.3.3.6, 6.3.5.5, 1.4.7.1, 6.3.5.4, 3.5.1.2, 6.3.4.2, 1.4.1.13, 3.5.1.38
   L-Glutamine + H2O -> L-Glutamate + Ammonium  (periplasm)
   Genes: E2348C_RS17205

2. Glutamine synthetase, EC 6.3.1.2
   ATP + L-Glutamate + Ammonium -> ADP + L-Glutamine + H+ + Phosphate  (cytosol)
   Genes: E2348C_RS22435

3. Glutaminase, EC 6.3.5.2, 4.3.3.6, 6.3.5.5, 1.4.7.1, 6.3.5.4, 3.5.1.2, 6.3.4.2, 1.4.1.13, 3.5.1.38
   L-Glutamine + H2O -> L-Glutamate + Ammonium  (cytosol)
   Genes: pabB or E2348C_RS02200 or E2348C_RS08820

4. Glutamate Decarboxylase, EC 4.1.1.15
   L-Glutamate + H+ -> 4-Aminobutanoate + CO2  (cytosol)
   Genes: E2348C_RS08665 or E2348C_RS20175

5. Glutamate dehydrogenase (NADP), EC 1.4.1.13, 1.4.1.3, 1.4.1.4
   L-Glutamate + H2O + NADP+ <-> 2-Oxoglutarate + H+ + NADPH + Ammonium  (cytosol)
   Genes: E2348C_RS10085

Subsystem: Glutamate Metabolism